MNXR111559: theophylline:oxygen oxidoreductase (N3-demethylating)

Reaction: 1-methyl-7H-xanthine + formaldehyde + NADP(+) + H2O = H(+) + theophylline + O2 + NADPH
Mass and charge balanced.
Compounds:
- 1-methyl-7H-xanthine (MNXM1106901; chebi:68444), C6H6N4O2, charge 0, SMILES CN1C(=O)NC2=C(NC=N2)C1=O
- formaldehyde (MNXM1364673; chebi:16842), CH2O, charge 0, SMILES [H]C([H])=O
- NADP(+) (MNXM5; chebi:58349), C21H25N7O17P3, charge -3, SMILES NC(=O)C1=CC=C[N+]([C@@H]2O[C@H](COP(=O)([O-])OP(=O)([O-])OC[C@H]3O[C@@H](N4C=NC5=C4N=CN=C5N)[C@H](OP(=O)([O-])[O-])[C@@H]3O)[C@@H](O)[C@H]2O)=C1
- H2O (WATER; mnx:WATER), H2O, charge 0, SMILES [H]O[H]
- H(+) (MNXM1; mnx:PROTON), H, charge 1, SMILES [H+]
- theophylline (MNXM2291; chebi:28177), C7H8N4O2, charge 0, SMILES CN1C(=O)C2=C(N=CN2)N(C)C1=O
- O2 (MNXM735438; chebi:15379), O2, charge 0, SMILES O=O
- NADPH (MNXM738702; chebi:57783), C21H26N7O17P3, charge -4, SMILES NC(=O)C1=CN([C@@H]2O[C@H](COP(=O)([O-])OP(=O)([O-])OC[C@H]3O[C@@H](N4C=NC5=C4N=CN=C5N)[C@H](OP(=O)([O-])[O-])[C@@H]3O)[C@@H](O)[C@H]2O)C=CC1
EC numbers: 1.13.12.-; 1.14.13.179 (methylxanthine N(3)-demethylase)

The same reaction in each source database:
- KEGG R07976 (theophylline:oxygen oxidoreductase (N3-demethylating)): Theophylline + NADPH + H+ + Oxygen <=> 1-Methylxanthine + NADP+ + Formaldehyde + H2O
- ModelSEED rxn07766 (R07976): NADPH + O2 + H+ + Theophylline = H2O + NADP + Formaldehyde + 1-Methylxanthine
- VMH TPLOR: Nicotinamide adenine dinucleotide phosphate - reduced + O2 + h + 1,3-Dimethylxanthine => Water + Nicotinamide adenine dinucleotide phosphate + 1-Methylxanthine + formaldehyde
